# Benzylparaben
KEGG compound C14393
Also called: Benzyl parahydroxybenzoate; Benzyl 4-hydroxybenzoate

Properties:
  Formula: C14H12O3
  Exact mass: 228.0786
  Mol weight: 228.2433

Comment:
  Same as: D07518

Cross-references:
  CAS: 94-18-8
  PubChem: 17395393
  ChEBI: 34571
  NIKKAJI: J61.591I
